Organism: Brucella abortus biovar 1 (strain 9-941)

Sub-pathway: dimethylallyl diphosphate from (2E)-4-hydroxy-3-methylbutenyl diphosphate
Step 1 of 1: 4-hydroxy-3-methylbut-2-enyl diphosphate reductase, gene ispH (BruAb1_0497), UniProt Q57EP6, EC 1.17.7.4
  isopentenyl diphosphate + 2 oxidized [2Fe-2S]-[ferredoxin] + H2O = (2E)-4-hydroxy-3-methylbut-2-enyl diphosphate + 2 reduced [2Fe-2S]-[ferredoxin] + 2 H(+) [RHEA:24488]
  dimethylallyl diphosphate + 2 oxidized [2Fe-2S]-[ferredoxin] + H2O = (2E)-4-hydroxy-3-methylbut-2-enyl diphosphate + 2 reduced [2Fe-2S]-[ferredoxin] + 2 H(+) [RHEA:24825]
  Cofactors: [4Fe-4S] cluster
  Function: Catalyzes the conversion of 1-hydroxy-2-methyl-2-(E)-butenyl 4-diphosphate (HMBPP) into a mixture of isopentenyl diphosphate (IPP) and dimethylallyl diphosphate (DMAPP). Acts in the terminal step of the DOXP/MEP pathway for isoprenoid precursor biosynthesis.
  Evidence for the pathway: by sequence model

Pathway: dimethylallyl diphosphate biosynthesis (isoprenoid biosynthesis) in Brucella abortus biovar 1 (strain 9-941).
